AK6
Organism: Homo sapiens
Identifier: Q9Y3D8
Protein name: Adenylate kinase isoenzyme 6

Regulation collected from pathway and interaction resources:
1. Binding partners, no direction known: COIL [IntAct, Lit-BM-17; PMID 16079131]

Intercellular roles and location: intracellular